MNXR123989: TR_met400_c_p

Reaction: L-canavanine [side 1] = L-canavanine [side 2]
Mass and charge balanced. Transport between compartments.
Compounds:
- L-canavanine (MNXM12052; chebi:78902), C5H13N4O3, charge 1, SMILES NC(=[NH2+])NOCC[C@H]([NH3+])C(=O)[O-]

The same reaction in each source database:
- MetaCyc TRANS-RXN-325: L-canavanine [inside] => L-canavanine [outside]
- ModelSEED rxn33265 (TR_met400_c_p): Canavanine [inside] = Canavanine [outside]
- ModelSEED rxn33268 (TR_met400_c_m): Canavanine [inside] = Canavanine [outside]
